mmu-miR-466a-3p
Mus musculus, miRTarBase

Content: experimentally tested microRNA to target interactions; genes are those of the organism named

Repressed targets with strong evidence (3):
- Dcx (doublecortin): Western blot; PMID 23776576
- Nfat5 (nuclear factor of activated T cells 5): Luciferase reporter assay, Western blot (site gcagcguuagcccaucAUGUAUg, agaaAUGCAUGUGUUUUAUGUAUa); PMID 24389345
- Pafah1b1 (platelet-activating factor acetylhydrolase, isoform 1b, subunit 1): Western blot; PMID 23776576

Weak evidence from HITS-CLIP, PMID 19536157 (3):
Adgra1, Diaph2, Tdrd1

Weak evidence from HITS-CLIP, PMID 21258322 (17):
Zfp963, Bsn, Unc5c, Tacr2, Adamts4, Bpifc, Ss18l1, Paxbp1, Mkrn2os, Sass6, Nacc2, Mef2a, Lhfpl4, Dph6, Fbxl14, Slc16a10, Padi2

Weak evidence from HITS-CLIP, PMID 23142080 (9):
Abi3bp, Arid2, Chek1, Ehf, Evi2b, Mtfr2, Myt1l, Rbm47, Wdr89

Weak evidence from HITS-CLIP, PMID 23597149 (8):
Acot11 E2f1 Fbxl17 Ly96 Oas3 Stxbp6 Tas1r3 Tbc1d13

Weak evidence from HITS-CLIP, PMID 25083871 (146):
AI429214, Slc35g1, Dennd4a, Rasal2, Tctn3, Pira2, Nln, Stat1, Neu4, Scn2a, Zfp608, Rbbp9, Lrrc75b, Casz1, Atf7, Ints12, Ptdss1, Ptpro, Piwil2, Zfp874b, Mindy2, Tmem236, Csrnp3, Rbm41, Slc8a1,
Mbd4, Slc1a7, Spry1, Nceh1, Prl5a1, Glra2, Zfp446, Ccdc169, Arl8a, Ccpg1, Rsad1, Iws1, Ythdc2, Snx27, Erich1, Gtpbp2, Arl15, Slc16a9, Pias1, Zbtb39, Chic1, Ogdh, Satb2, Hecw1, Tsc22d3,
Cysltr1, 1110059G10Rik, Pcnx4, Rbbp5, Ptprr, Haus2, Fech, Cxcl5, Rad51d, Mapk1, Tmem161b, Stard8, Ybey, Ppm1k, Mfsd2b, Ccna2, Camsap2, Nectin4, Slc28a3, Ado, Sipa1l1, Prkcd, Iars2, Wfdc12, Ccdc138,
Alg6, Atp8b1, Tspan12, Pitpnb, Il15ra, Txlnb, Rasa2, Tmem200a, Gramd1c, Trhr, Dcdc2a, Uqcc4, Bub1, Akap7, Trp53rkb, Gfod1, Ca5b, Tmem167, Plxna1, Sort1, Slc7a11, Gprasp3, Prkca, Htt, Slc22a15,
Tbc1d24, Wbp4, A630001G21Rik, Etfbkmt, Gabra2, Serpinb10, Cd28, Plag1, Oip5, Zfp941, Fbxo45, Pgm2l1, Ttc7, Pira1, Loxl3, Gstt3, Rassf5, Arhgef33, Twist2, Strbp, Fzd3, Nfkbia, Pik3ca, Pofut1, Nrf1,
Synj2bp, Lrrc71, Rai1, Cdk19, Ikzf5, Tnrc6b, Mtf1, Casp8, Tet3, Pdxk, Pcsk5, Tigd5, Zfp462, Tpte, B3gnt2, Srgap3, Golt1a, Il3, Ephb3, Nxpe3, Uty
